MNXR174660: Mg2+-ATPase

Reaction: H(+) (MNXM1) [side 1] + 22:0-18:2-PS (MNXM32626) [side 2] + ADP (MNXM40333) [side 1] + phosphate (MNXM9) [side 1] = 22:0-18:2-PS (MNXM32626) [side 1] + ATP (MNXM3) [side 1] + H2O (WATER) [side 1]
Mass and charge balanced. Transport between compartments.
EC numbers: 3.6.3.1 (Transferred entry: 7.6.2.1)

The same reaction in each source database:
- ModelSEED rxn18333 (Mg2+-ATPase; 3.6.3.1-RXN.ce.metaexp.CPD-8405_CPD-8405; ATP phosphohydrolase (phospholipid-flipping); aminophospholipid-transporting ATPase; flippase; phospholipid-translocating ATPase): H2O [inside] + ATP [inside] + 1-22:0-2-18:2-phosphatidylserine [inside] = ADP [inside] + Phosphate [inside] + H+ [inside] + 1-22:0-2-18:2-phosphatidylserine [outside]
